Organism: Homo sapiens

Regulation collected from pathway and interaction resources:
1. Binding partners, no direction known: SMAD9 [HPRD, SPIKE; PMID 15231748]

Intercellular roles and location: intracellular, transmembrane

Target: SKIC3
Identifier: Q6PGP7
Protein name: Superkiller complex protein 3